Organism: Mus musculus

Receptors in cell-cell communication lists:
1. Ackr2 (Atypical chemokine receptor 2): listed by OmniPath ligrecextra; PMID 10725696, 10725697, 11821900
2. Adra2a (Alpha-2A adrenergic receptor): listed by OmniPath ligrecextra; PMID 32196115
3. Ccr10 (C-C chemokine receptor type 10): listed by OmniPath ligrecextra; stimulation; PMID 10725697, 11821900, 12718728, 22633458, 10781587, 10725696
4. Ccr2 (C-C chemokine receptor type 2): listed by OmniPath ligrecextra; stimulation
5. Ccr3 (Probable C-C chemokine receptor type 3): listed by OmniPath ligrecextra; stimulation
6. G5E8D5: listed by OmniPath ligrecextra; PMID 32196115
7. Mtnr1a (Melatonin receptor type 1A): listed by OmniPath ligrecextra; PMID 32196115

Ligand: Ccl27
Protein name: C-C motif chemokine 27